Caption: Regulatory roles of transcription factors (blue), phytohormones (green), and MAPK signaling pathway (pink) in peanut pod development.
Paper: Comparative transcriptomics analysis of developing peanut (Arachis hypogaea L.) pods reveals candidate genes affecting peanut seed size. Yue Wu, et al. Front Plant Sci. 2022;13:958808. PMC9511224, F11
Pathway figure: Comparative transcriptomics analysis of developing peanut (Arachis hypogaea L.) pods reveals candidate genes affecting peanut seed size
